Regulation of cyclooxygenase-2 (COX-2) expression in human pancreatic carcinoma cells by the insulin-like growth factor-I receptor (IGF-IR) system
Regulation of cyclooxygenase-2 (COX-2) expression in human pancreatic carcinoma cells by the insulin-like growth factor-I receptor (IGF-IR) system. Oliver Stoeltzing, et al. Cancer Lett. ;258(2):291-300. PMC2147684, F4

IGF-I leads to induction of multiple signaling intermediates down-stream of IGF-IR and IRS-1 ( □ ). For investigating signaling pathways involved in IGF-I mediated COX-2 expression, inhibitors to MAPK/Erk1/2, PI-3K/Akt, P38, or SAPK were studied. The results show that MAPK/Erk is the predominant pathway for mediating IGF-I-induced COX-2 expression in pancreatic cancer cells (bold arrow). HIF-1α is downstream of the IGF-I/IGF-IR signaling cascade, as previously reported (dotted arrow) []. However, selective inhibition of HIF-1α using RNAi, decreased constitutive COX-2 expression, but had no effect on inducible COX-2 up-regulation suggesting that other transcription factors are involved in IGF-IR medicated Cox-2 induction. In contrast, PI-3K and SAPK appear to function as negative regulatory pathways for COX-2 expression since selective inhibition leads to increases in constitutive COX-2. The P38 pathway is activated upon stimulation with IGF-I, but inhibition of this protein had no effect of COX-2 expression in pancreatic cancer cells.
